# EML6
Organism: Homo sapiens
Identifier: Q6ZMW3
Protein name: Echinoderm microtubule-associated protein-like 6

Regulation collected from pathway and interaction resources:
- AR (Androgen receptor) regulates transcription of EML6 [HTRIdb; PMID 20610535]

Intercellular roles and location: intracellular